Nitrate reduction (assimilation) in Escherichia coli O81 (strain ED1a)

Class: Nitrogen metabolism

Member: Cytochrome c-552, gene nrfA (ECED1_4798), UniProt B7N2T7, EC 1.7.2.2
  6 Fe(III)-[cytochrome c] + NH4(+) + 2 H2O = 6 Fe(II)-[cytochrome c] + nitrite + 8 H(+) [RHEA:13089]
  Cofactors: Ca(2+), heme c
  Location: Periplasm
  Function: Catalyzes the reduction of nitrite to ammonia, consuming six electrons in the process.
  Evidence for the pathway: by sequence model
